silevertinib
Type: synthetic organic

Targets:
epidermal growth factor receptor [EGFR] (inhibitor, inhibition; pIC50 8.0; human)
epidermal growth factor receptor [EGFR] (inhibitor, inhibition; pIC50 7.3-7.6; human)
epidermal growth factor receptor [EGFR] (inhibitor, inhibition; pIC50 7.6-8.0; human)